Candidate Homo sapiens genes, from OCR of the figure and alias matching: TNF, FAS, TRADD, FADD, TRAF2

Caption: Death receptor signaling pathway. The death receptor signaling pathway is triggered by ligation of a death receptor (TNFR1, Fas, or TRAIL-R1/2) and potentially leads to three different outcomes: survival, apoptosis, or necrosis. (A) Upon ligation (by FasL and TRAIL, respectively), Fas/CD95 and TRAIL-Rs assemble a caspase-activation platform called the DISC. This platform recruits and activates caspase-8 via the adaptor protein FADD and thus engages the extrinsic apoptotic pathway. (B) Upon ligation to TNF, TNFR1 recruits the adaptor protein TRADD and the kinase RIP1, which in turn mobilizes additional partners, such as the ubiquitin ligases TRAF2 and cIAP1/2. These catalyze the nondegradative ubiquitylation of RIP1 as well as other components of the protein complex, resulting in the stabilization of a prosurvival and proinflammatory signaling platform called complex I. (C) The removal of ubiquitin chains of RIP1 by inhibition of cIAP1/2 or through the action of deubiquitylases destabilizes complex I, thus allowing the release of TRADD and RIP1. TRADD and RIP1 then promote the formation of a series of cytosolic complexes (complex II) that can initiate either apoptotic or necrotic cell death. In the proapoptotic configuration of the complex, TRADD and RIP1 recruit FADD and caspase-8, resulting in caspase activation and apoptosis. When FADD or caspase-8 are absent, or when caspase activity is blocked, RIP1 binds to and activates RIP3, thus triggering necrotic cell death. Expression of FLICE-like inhibitory protein (FLIP) inhibits the activity of both complexes. FLIP forms a heterodimer with caspase-8 that cannot induce apoptosis but still displays catalytic activity, and this activity antagonizes the activation of RIP3. Therefore, complexes containing FLIP–caspase-8 heterodimers simultaneously block apoptosis and RIP-dependent necrosis.
Paper: Cell Death Signaling. Douglas R. Green, et al. Cold Spring Harb Perspect Biol. 2015 Dec;7(12):a006080. PMC4665079, Figure 4
Pathway figure: Death receptor signaling pathway
